Drug: Tripelennamine (INN)
KEGG drug D08645

Properties
* Formula: C16H21N3
* Exact mass: 255.1735
* Mol weight: 255.36

Efficacy
* Antiallergic, H1 receptor antagonist

Targets
* HRH1

Pathways of the targets
* Calcium signaling pathway (hsa04020)
* Neuroactive ligand-receptor interaction (hsa04080)

Interactions
* CYP inhibition: CYP2D6

Class
* Anti-allergic agent
* DG01557  Histamine receptor antagonist
* DG01482  Histamine receptor H1 antagonist
* Metabolizing enzyme inhibitor
* DG01645  CYP2D6 inhibitor

Classification
* Anatomical Therapeutic Chemical (ATC) classification > D DERMATOLOGICALS > D04 ANTIPRURITICS, INCL. ANTIHISTAMINES, ANESTHETICS, ETC. > D04A ANTIPRURITICS, INCL. ANTIHISTAMINES, ANESTHETICS, ETC. > D04AA Antihistamines for topical use > D04AA04 Tripelennamine
* Anatomical Therapeutic Chemical (ATC) classification > R RESPIRATORY SYSTEM > R06 ANTIHISTAMINES FOR SYSTEMIC USE > R06A ANTIHISTAMINES FOR SYSTEMIC USE > R06AC Substituted ethylene diamines > R06AC04 Tripelennamine
* Drug groups > Anti-allergic agent > DG01557  Histamine receptor antagonist > DG01482  Histamine receptor H1 antagonist > DG00383  Tripelennamine
* Drug groups > Metabolizing enzyme inhibitor > DG01645  CYP2D6 inhibitor > DG00383  Tripelennamine
* Target-based classification of drugs > G Protein-coupled receptors > Rhodopsin family > Histamine > HRH1
* Drug metabolizing enzymes and transporters [br08309.html] > Drug metabolizing enzymes

Comment
* Phenbenzamine derivative
* Same as: C07180
* ATC code: D04AA04 R06AC04
* Chemical structure group: DG00383

Cross-references
* CAS: 91-81-6
* PubChem: 96025328
* ChEBI: 9741
* LigandBox: D08645
* NIKKAJI: J4.349D
